Pathway figure: Hepcidin and iron homeostasis
Paper: Iron metabolism and management: focus on chronic kidney disease. Anil K. Agarwal. Kidney Int Suppl (2011). 2021 Apr;11(1):46-58. PMC7983022, F1
Candidate Homo sapiens genes, from OCR of the figure and alias matching: HJV, HAMP, FURIN, ERFE, MTOR

Caption: Regulation of hepcidin and iron homeostasis. (a) Under conditions of iron repletion, bone morphogenetic protein (BMP) is upregulated. Binding of BMP to the BMP receptor (BMPR)/hemojuvelin (HJV) complex activates phosphorylation of Caenorhabditis elegans SMA/Drosophila mothers against decapentaplegic (SMAD), which then activates transcription of hepcidin antimicrobial peptide (HAMP) gene. Under inflammatory conditions, interleukin-6 (IL-6) activates the Janus kinase/signal transducer and activator of transcription (STAT) pathway that also activates transcription of HAMP. Hepcidin is then secreted by the liver and is able to bind ferroportin (FPN), a key exporter of iron into the circulation, on the surface of iron exporting cells such as macrophages and enterocytes. The binding of hepcidin to FPN results in the internalization and subsequent degradation of FPN, reducing iron export into the circulation. This then reduces the amount of transferrin-bound iron within the circulation, limiting the availability of iron for key biological processes, including erythropoiesis. (b) Under conditions of hypoxia or iron deprivation, transcription of HAMP is inhibited in hepatocytes via multiple mechanisms that are regulated by hypoxia-inducible factor, including furin-mediated conversion of membrane-bound HJV to soluble HJV (s-HJV), which can interfere with BMP signaling; erythroferrone (ERFE) produced during erythropoiesis signaling; and activation of the Ras rapidly accelerated fibrosarcoma mitogen-activated protein kinase (Ras/RAF-MAPK)–mammalian target of rapamycin (mTOR) signaling pathway. In the absence of hepcidin, iron is able to mobilize from cells to be used in heme formation during erythropoiesis. DCytB, duodenal cytochrome B; DMT1, divalent metal transporter 1; IL-6R, IL-6 receptor; TF, transferrin; TFR1, TF receptor 1.
